Curated chemical-gene interactions, Comparative Toxicogenomics Database
Organism: Xenopus laevis

Interactions in context:
- the compound inhibits the reaction [[6-fluorotestosterone co-treated with Norgestrel] binds to and results in increased activity of AR.L protein] (PMID 33049310)
- the compound binds to and affects the activity of ESR1.L protein (PMID 33049310)
- the compound binds to and results in increased activity of ESR2.L protein (PMID 33049310)

Compound: Tetrachlorvinphos (MeSH D013751)
